Relations of Homo sapiens HPRT1 in Recon X, through Pathway Commons
The pairs below are inferred automatically from reactions and complexes. Any citations are for those, not for the pair itself.

HPRT1 catalyses a step that follows the step catalysed by ADH1A [PMID 6014, 20958, 2296157, 4383524, 4391087, 7107625 and 5 more]; ADH1B [PMID 6014, 20958, 2296157, 4383524, 4391087, 7107625 and 5 more]; ADH1C [PMID 6014, 20958, 2296157, 4383524, 4391087, 7107625 and 5 more]; ADH4 [PMID 6014, 20958, 2296157, 4383524, 4391087, 7107625 and 5 more]; ADH5 [PMID 6014, 20958, 2296157, 4383524, 4391087, 7107625 and 5 more]; ADH6 [PMID 6014, 20958, 2296157, 4383524, 4391087, 7107625 and 5 more]; ADH7 [PMID 6014, 20958, 2296157, 4383524, 4391087, 7107625 and 5 more]; ADHFE1 [PMID 6014, 20958, 2296157, 4383524, 4391087, 7107625 and 5 more]; AOC3 [PMID 6014, 20958, 4383524, 4391087, 7107625, 7107626 and 5 more]; CYB5D1 [PMID 6014, 20958, 4383524, 4391087, 7107625, 7107626 and 4 more]; CYP2E1 [PMID 6014, 20958, 1537826, 4383524, 4391087, 7107625 and 6 more]; GPT [PMID 6014, 20958, 4383524, 4391087, 7107625, 7107626 and 4 more]; GPT2 [PMID 6014, 20958, 4383524, 4391087, 7107625, 7107626 and 4 more]; LDHA [PMID 6014, 20958, 2440048, 4383524, 4391087, 7107625 and 6 more]; LDHAL6A [PMID 6014, 20958, 2440048, 4383524, 4391087, 7107625 and 6 more]; LDHAL6B [PMID 6014, 20958, 2440048, 4383524, 4391087, 7107625 and 6 more]; LDHB [PMID 6014, 20958, 2440048, 4383524, 4391087, 7107625 and 6 more]; LDHD [PMID 6014, 20958, 4383524, 4391087, 7107625, 7107626 and 5 more]; ME1 [PMID 6014, 20958, 1993674, 4383524, 4391087, 7107625 and 4 more]; MPST [PMID 6014, 20958, 4383524, 4391087, 4828222, 7107625 and 4 more]; NME1 [PMID 6014, 20958, 4383524, 4391087, 7107625, 7107626 and 5 more]; NME1-NME2 [PMID 6014, 20958, 4383524, 4391087, 7107625, 7107626 and 5 more]; NME2 [PMID 6014, 20958, 4383524, 4391087, 7107625, 7107626 and 5 more]; NME3 [PMID 6014, 20958, 4383524, 4391087, 7107625, 7107626 and 5 more]; NME4 [PMID 6014, 20958, 4383524, 4391087, 7107625, 7107626 and 5 more].
HPRT1 catalyses a step that follows the step catalysed by NME5 [PMID 6014, 20958, 4383524, 4391087, 7107625, 7107626 and 5 more]; NME6 [PMID 6014, 20958, 4383524, 4391087, 7107625, 7107626 and 5 more]; NME7 [PMID 6014, 20958, 4383524, 4391087, 7107625, 7107626 and 5 more]; PKLR [PMID 6014, 20958, 4383524, 4391087, 7107625, 7107626 and 5 more]; PKM [PMID 6014, 20958, 4383524, 4391087, 7107625, 7107626 and 5 more]; PNP [PMID 114517, 3008106, 6087295, 6093778, 6853490, 9132023 and 3 more]; PRPS1 [PMID 1282899, 2738157, 3008106, 4328836, 5767308, 6093778 and 6 more]; PRPS2 [PMID 1282899, 2738157, 3008106, 4328836, 5767308, 6093778 and 6 more]; PTGR3 [PMID 6014, 20958, 2296157, 4383524, 4391087, 7107625 and 5 more]; SLC16A3 [PMID 6014, 20958, 4383524, 4391087, 7107625, 7107626 and 13 more]; SLC16A7 [PMID 6014, 20958, 4383524, 4391087, 7107625, 7107626 and 14 more]; SLC29A2 [PMID 3008106, 5767308, 6853490, 9132023, 12006583, 12838422 and 3 more]; SLC29A3 [PMID 2925670, 3008106, 6853490, 12838422, 15701636]; SLC7A6 [PMID 6014, 20958, 4383524, 4391087, 7107625, 7107626 and 4 more]; SLC7A9 [PMID 6014, 20958, 4383524, 4391087, 7107625, 7107626 and 4 more]; TMEM54 [PMID 6014, 20958, 4383524, 4391087, 7107625, 7107626 and 3 more]; UEVLD [PMID 6014, 20958, 2440048, 4383524, 4391087, 7107625 and 6 more].
HPRT1 catalyses a step that precedes the step catalysed by ADH1A [PMID 6014, 20958, 2296157, 4383524, 4391087, 7107625 and 7 more]; ADH1B [PMID 6014, 20958, 2296157, 4383524, 4391087, 7107625 and 7 more]; ADH1C [PMID 6014, 20958, 2296157, 4383524, 4391087, 7107625 and 7 more]; ADH4 [PMID 6014, 20958, 2296157, 4383524, 4391087, 7107625 and 7 more]; ADH5 [PMID 6014, 20958, 2296157, 4383524, 4391087, 7107625 and 7 more]; ADH6 [PMID 6014, 20958, 2296157, 4383524, 4391087, 7107625 and 7 more]; ADH7 [PMID 6014, 20958, 2296157, 4383524, 4391087, 7107625 and 7 more]; ADHFE1 [PMID 6014, 20958, 2296157, 4383524, 4391087, 7107625 and 7 more]; ADSS2 [PMID 1592113, 2004783, 3008106, 6093778, 6853490, 9132023]; AKR1A1 [PMID 6014, 20958, 1537826, 3008106, 4383524, 4391087 and 10 more]; AKR1B1 [PMID 6014, 20958, 1537826, 3008106, 4383524, 4391087 and 10 more]; AKR7A2 [PMID 6014, 20958, 1537826, 2296157, 4383524, 4391087 and 8 more]; ATIC [PMID 3008106, 6853490, 9378707, 11948179, 14966129]; CAD [PMID 6014, 20958, 4383524, 4391087, 6469715, 7107625 and 5 more]; GLO1 [PMID 6014, 20958, 4383524, 4391087, 7107625, 7107626 and 5 more]; GMPR [PMID 3008106, 6093778, 6853490, 8188226, 9132023, 12009299]; GMPR2 [PMID 3008106, 6093778, 6853490, 8188226, 9132023, 12009299]; GPT [PMID 6014, 20958, 4383524, 4391087, 7107625, 7107626 and 4 more]; GPT2 [PMID 6014, 20958, 4383524, 4391087, 7107625, 7107626 and 4 more]; GUK1 [PMID 3008106, 6853490, 8663313, 9132023]; IMPDH1 [PMID 942489, 2902093, 3008106, 5767308, 6093778, 6853490 and 3 more]; IMPDH2 [PMID 942489, 3008106, 5767308, 6093778, 6853490, 7763314 and 2 more]; LDHA [PMID 6014, 20958, 2440048, 4383524, 4391087, 7107625 and 6 more]; LDHAL6A [PMID 6014, 20958, 2440048, 4383524, 4391087, 7107625 and 6 more]; LDHAL6B [PMID 6014, 20958, 2440048, 4383524, 4391087, 7107625 and 6 more].
HPRT1 catalyses a step that precedes the step catalysed by LDHB [PMID 6014, 20958, 2440048, 4383524, 4391087, 7107625 and 6 more]; LDHD [PMID 6014, 20958, 4383524, 4391087, 7107625, 7107626 and 5 more]; NME1 [PMID 6014, 20958, 1296212, 3003500, 4383524, 4391087 and 12 more]; NME1-NME2 [PMID 6014, 20958, 1296212, 3003500, 4383524, 4391087 and 12 more]; NME2 [PMID 6014, 20958, 1296212, 3003500, 4383524, 4391087 and 12 more]; NME3 [PMID 6014, 20958, 1296212, 3003500, 4383524, 4391087 and 12 more]; NME4 [PMID 6014, 20958, 1296212, 3003500, 4383524, 4391087 and 12 more]; NME5 [PMID 6014, 20958, 1296212, 3003500, 4383524, 4391087 and 12 more]; NME6 [PMID 6014, 20958, 1296212, 3003500, 4383524, 4391087 and 12 more]; NME7 [PMID 6014, 20958, 1296212, 3003500, 4383524, 4391087 and 12 more]; NT5C2 [PMID 3008106, 6093778, 6853490, 8450671, 9132023, 10766785 and 1 more]; PKLR [PMID 6014, 20958, 1296212, 3003500, 4383524, 4391087 and 12 more]; PKM [PMID 6014, 20958, 1296212, 3003500, 4383524, 4391087 and 12 more]; PTGR3 [PMID 6014, 20958, 2296157, 4383524, 4391087, 7107625 and 7 more]; SLC16A3 [PMID 6014, 20958, 4383524, 4391087, 7107625, 7107626 and 13 more]; SLC16A7 [PMID 6014, 20958, 4383524, 4391087, 7107625, 7107626 and 14 more]; SLC7A6 [PMID 6014, 20958, 4383524, 4391087, 7107625, 7107626 and 4 more]; SLC7A9 [PMID 6014, 20958, 4383524, 4391087, 7107625, 7107626 and 4 more]; UEVLD [PMID 6014, 20958, 2440048, 4383524, 4391087, 7107625 and 6 more].
HPRT1 controls consumption of 5-O-phosphonato-alpha-D-ribofuranosyl diphosphate(5-) [PMID 1282899, 2738157, 3008106, 5767308, 6093778, 6300847 and 4 more]; guanine [PMID 1282899, 2738157, 3008106, 6300847, 6853490, 9132023 and 2 more]; hypoxanthine [PMID 1282899, 2738157, 3008106, 6093778, 6300847, 6853490 and 3 more]; methylglyoxal [PMID 6014, 20958, 4383524, 4391087, 7107625, 7107626 and 3 more]; pyruvate [PMID 6014, 20958, 4383524, 4391087, 7107625, 7107626 and 3 more].
HPRT1 controls production of IMP(2-) [PMID 3008106, 6093778, 6300847, 6853490, 9132023]; guanosine 5'-monophosphate(2-) [PMID 3008106, 6300847, 6853490, 9132023]; methylglyoxal [PMID 6014, 20958, 4383524, 4391087, 7107625, 7107626 and 3 more]; pyruvate [PMID 6014, 20958, 4383524, 4391087, 7107625, 7107626 and 3 more].